Compound: (L-Cysteinylglycine-S-yl)(1H-indol-3-yl)acetonitrile
KEGG compound C21665

Properties:
Formula: C15H16N4O3S
Exact mass: 332.0943
Mol weight: 332.38

Reactions:
(Glutathione-S-yl)(1H-indol-3-yl)acetonitrile + H2O <=> (L-Cysteinylglycine-S-yl)(1H-indol-3-yl)acetonitrile + L-Glutamate (R11794, EC 3.4.19.16)

Cross-references:
PubChem: 350078242
